Organism: Oryza sativa subsp. japonica (Rice)

Sub-pathway: D-glucuronate from myo-inositol
Step 1 of 1: Probable inositol oxygenase, gene Os06g0561000, UniProt Q5Z8T3, EC 1.13.99.1
  myo-inositol + O2 = D-glucuronate + H2O + H(+) [RHEA:23696]
  Cofactors: Fe cation
  Location: Cytoplasm
  Function: Involved in the biosynthesis of UDP-glucuronic acid (UDP-GlcA), providing nucleotide sugars for cell-wall polymers. May be also involved in plant ascorbate biosynthesis (By similarity).

Pathway: myo-inositol degradation into D-glucuronate (polyol metabolism) in Oryza sativa subsp. japonica (Rice).
